MNXR183744: reaction in the MetaNetX namespace

Reaction: a reduced two electron carrier (MNXM36) + Urolithin A (MNXM88594) = Urolithin B (MNXM88595) + Acceptor (MNXM8975) + H2O (WATER)
Not balanced or not checked.
Compounds:
- a reduced two electron carrier (MNXM36; metacycM:Donor-H2), H4*, charge 0, SMILES [H][*]([H])([H])[H]
- Urolithin A (MNXM88594; chebi:168442), C13H8O4, charge 0, SMILES O=C1OC2=C(C=CC(O)=C2)C2=C1C=C(O)C=C2
- Urolithin B (MNXM88595; chebi:166606), C13H8O3, charge 0, SMILES O=C1OC2=C(C=CC(O)=C2)C2=C1C=CC=C2
- Acceptor (MNXM8975; keggC:C00028)
- H2O (WATER; mnx:WATER), H2O, charge 0, SMILES [H]O[H]

The same reaction in each source database:
- MetaCyc RXN-19224: urolithin A + a reduced two electron carrier => urolithin B + H2O + an oxidized electron carrier
- ModelSEED rxn40923: Donor-H2 + 3,8-dihydroxy-urolithin = H2O + Acceptor + 3-hydroxy-urolithin
